MNXR204806: reaction in the MetaNetX namespace

Reaction: D-Tagatose 1-phosphate = D-glyceraldehyde + dihydroxyacetone phosphate
Mass and charge balanced.
Compounds:
- D-Tagatose 1-phosphate (MNXM1560763; vmhM:tag1p_D), C6H11O9P, charge -2, SMILES O=C(COP(=O)([O-])[O-])[C@H](O)[C@H](O)[C@@H](O)CO
- D-glyceraldehyde (MNXM435; chebi:17378), C3H6O3, charge 0, SMILES O=C[C@H](O)CO
- dihydroxyacetone phosphate (MNXM77; chebi:57642), C3H5O6P, charge -2, SMILES O=C(CO)COP(=O)([O-])[O-]

The same reaction in each source database:
- VMH FBA5: D-Tagatose 1-phosphate => Dihydroxyacetone phosphate + D-Glyceraldehyde
